Reaction: a phosphatidate + CoA = an acyl-CoA + a 2-acyl-sn-glycerol 3-phosphate
Not balanced or not checked.
Compounds:
- a phosphatidate (MNXM1107831; metacycM:L-PHOSPHATIDATE), C5H5O8P*2, charge -2, SMILES [*]C(=O)OC[C@H](COP(=O)([O-])[O-])OC([*])=O
- CoA (MNXM727276; chebi:57287), C21H32N7O16P3S, charge -4, SMILES CC(C)(COP(=O)([O-])OP(=O)([O-])OC[C@H]1O[C@@H](N2C=NC3=C2N=CN=C3N)[C@H](O)[C@@H]1OP(=O)([O-])[O-])[C@@H](O)C(=O)NCCC(=O)NCCS
- an acyl-CoA (MNXM729253; metacycM:ACYL-COA), C22H31N7O17P3S*, charge -4, SMILES [*]C(=O)SCCNC(=O)CCNC(=O)[C@H](O)C(C)(C)COP(=O)([O-])OP(=O)([O-])OC[C@H]1O[C@@H](N2C=NC3=C2N=CN=C3N)[C@H](O)[C@@H]1OP(=O)([O-])[O-]
- a 2-acyl-sn-glycerol 3-phosphate (MNXM729349; chebi:64982), C4H6O7P*, charge -2, SMILES [*]C(=O)O[C@H](CO)COP(=O)([O-])[O-]

The same reaction in each source database:
- MetaCyc: an acyl-CoA + a 1-lysophosphatidate => a phosphatidate + coenzyme A

Names: 2-acylglycerol-3-phosphate O-acyltransferase
EC numbers: 2.3.1.52 (2-acylglycerol-3-phosphate O-acyltransferase)
Source identifiers: MetaCyc 2-ACYL2.3.1.15-RXN
MetaNetX MNXR115018
